Pathway figure: Epigenetics of colorectal cancer: biomarker and therapeutic potential
Paper: Epigenetics of colorectal cancer: biomarker and therapeutic potential. Gerhard Jung, et al. Nat Rev Gastroenterol Hepatol. ;17(2):111-130. PMC7228650, Figure 2 |
Automatic matches of the figure's words to Homo sapiens gene names (unchecked): EGFR, EGF, RASA1, SMAD2, SMAD3, PTEN, SMAD4, MIR31, PDCD4, MMP7, MYC, CTNNB1, HOTAIR, GAS5, APC, HIF1A, LRP5, CDH1

Caption: The roles of selected long non-coding RNAs (lncRNAs) and microRNAs (miRNAs) in regulating virtually all important signalling pathways relevant to colorectal cancer (CRC) are shown. Activation of the RAS-RAF-MEK pathway, which leads to enhanced proliferation and can modulate treatment responses, can occur via downregulation of miR-143 and/or upregulation of miR-31 (1). miR-21, the most frequently overexpressed miRNA in CRC, can favour cancer progression by targeting PTEN, preventing PIP3 dephosphorylation and resulting in hyperactivation of the PI3K-AKT pathway (2). In addition, miR-21 can target PDCD4, which is thought to be an important mediator in apoptosis effector pathways. (3)In the presence of DNA damage, p53 holds the cell cycle at the G1-S checkpoint to allow DNA repair or to induce apoptosis if repair is not possible. In a positive feedback loop, p53 increases the expression of miR-34a (which is frequently downregulated in CRC), resulting in enhanced p53 activity (4). Moreover, miR-34a directly targets SMAD4, a key effector in TGFβ signalling. Thus, downregulation of miR-34a enhances TGFβ signalling and results in enhanced epithelial-mesenchymal transition (EMT) and tumour cell invasion, (5). Loss of E-cadherin in epithelial cells leads to a loss of contact inhibition, which favours cell growth, migration and invasion via β-catenin-TCF signalling (6). In CRC cells, miR-29a and the lncRNA HOTAIR have been described to decrease the expression of E-cadherin. miR-135 directly targets and downregulates APC, which, under normal conditions, degrades β-catenin, resulting in downstream activation of the WNT-β-catenin pathway (7). When tumours grow rapidly, hypoxia stimulates the formation of new blood vessels through angiogenesis, which is crucial for tumour survival and is regulated by the VEGF pathway. VEGF is a direct target of miR-126 and is also repressed by the lncRNA GAS5, and both are frequently downregulated in CRC, (8).
